Dehydroabietate (cpd08864) in ModelSEED biochemistry

formula C20H27O2, charge -1, mass 299.0; SMILES CC(C)c1ccc2c(c1)CC[C@H]1[C@](C)(C(=O)[O-])CCC[C@]21C; InChIKey NFWKVWVWBFBAOV-MISYRCLQSA-M

Synonyms: (-)-Dehydroabietic acid; 13-Isopropylpodocarpa-8,11,13-trien-15-oic acid; Abieta-8,11,13-trien-18-oic acid; Dehydroabietic acid; DhA; abieta-8,11,13-trien-18-oate; dehydroabietic acid

KEGG C12078; MetaCyc CPD-8725; ChEBI 58621

Formed in:
- NADPH + O2 + dehydroabietadienal => H2O + NADP + Dehydroabietate (rxn24990, EC 1.14.13.-)
- 2 O2 + 2 Reduced flavin + dehydroabietadienol <=> 3 H2O + 3 H+ + Dehydroabietate + 2 Flavin (rxn46377)
- O2 + Reduced flavin + dehydroabietadienal <=> H2O + 2 H+ + Dehydroabietate + Flavin (rxn46672)
- H2O + NADP + dehydroabietadienal <=> NADPH + 2 H+ + Dehydroabietate (rxn49761)